Pathway figure: Protein-Protein Interaction Network and Core Module Analysis of Ferroptosis-Related Genes in Depression
Paper: Exploring Ferroptosis-Related Genes in Depression: Insights Into Molecular Mechanisms and Potential Therapies. Pengpeng Li, et al. Int J Gen Med. 2025;18(NA). PMC12584815, F5
Automatic matches of the figure's words to Homo sapiens gene names (unchecked): ATG13, IDH1, ACSL4, SCP2, MTHFR, PKM, GCH1, PTBP1, SDHB, PRDX3, ATG3, LAMP2, KDM6B, KRAS, HSPA8, PCBP1, SAT1, FTL, TXNRD1, EGR1, PTGS2, STAT3, ELAVL1, IRF9, TBK1

Caption: Protein-Protein Interaction Network and Core Module Analysis of Ferroptosis-Related Genes in Depression. (A) PPI Network Visualization: The network illustrates the interactions among ferroptosis-related genes, with nodes representing genes and edges representing interactions. The network was constructed using the STRING database and visualized in Cytoscape. (B–D) Functional Modules Identified by MCODE Analysis: The three panels highlight the top functional modules extracted from the PPI network using the MCODE algorithm. Each module represents a cluster of highly interconnected genes, revealing potential biological pathways and mechanisms associated with ferroptosis in depression
